Curated chemical-gene interactions, Comparative Toxicogenomics Database
Organism: Mus musculus

The compound results in increased expression of mRNA:
- Abcb1a, Abcc3, Abcc5, Abcf1, Abhd4, Acaa1a, Acadm, Acox1, Alas1, Aldh2, Aldh3a2, Aldoa, Aldob, Aldoc, Apoa1, Arsa, Atg3, Atp11b, Atp5f1e, Atp6v0b, Atp6v1d, B4galt1, Becn1, Bhlhe40, Bnip3, Bnip3l, Bpgm, Bpnt1, Bsg, C2cd2l, Capg, Ca9, Carmil1, Casp2, Casp7, Cat, Cblb, Cdh1, Cebpa, Ces2a, Ces2b, Chp1, Cidec, Cog4, Cps1, Creb3l3, Cs, Ctnnd1, Dbp, Ddr1, Dsc2, Eci1, Eif3k, Eif4b, Elovl6, Entpd8, Ephx2, Erbb3, Etfb, Fabp1, Fabp5, Fah, Fam20b, Fat1, Fgfr2, Fmo5, Foxj3, Furin, Fzd1, Gabarap, Gpr17, Grb7, Gsta1, Gsta2, H2az2, H2bc4, Hook2, Hsd17b11, Hsd3b2, Inhba, Insig1, Iqgap1, Itgb5, Jun, Klf4, Krt8, Lamp1, Lipa, Ltbr, Lypla1, Maff, Mapk3, Mapkapk3, Mbnl2, Me1, Mindy1, Mvp, Ndufb10, Net1, Nfkbib, Nr1i3, Nrap, Oxct1, P4hb, Pafah1b1, Pak4, Pccb, Pfkl, Pfn1, Plcb3, Pnkp, Pold4, Por, Ppara, Prkcd, Psmg1, Ptger4, Ptprf, Qdpr, Rab31, Rassf1, Rb1, Rplp0, Rps6ka1, S100a6, Sat1, Scp2, Serpine1, Sertad1, Slc11a2, Slc16a3, Slc28a2, Slc47a1, Slc6a8, Snx7, Sprr2a3, Sptan1, Sqor, Src, St14, Stap2, Stx16, Taldo1, Tax1bp3, Tnip1, Tor1a, Tpi1, Tsku, Ttc17, Tubb2a (PMID 31558096)
- Txnrd2, Ugdh, Vat1, Wdtc1, Wipf2, Xpc, Xpo7 (PMID 31558096)
- Abcc1, Abcc2, Abcc4, Akr1a1, Akr1b8, Akt1, Amy2a4, Anxa2, Apex1, Asb9, Atf4, Atp23, Bcl2l15, Bcl6, Brca1, Brcc3, Canx, Cbr3, Ccl24, Cct7, Cdc34, Cdca7, Cdk1, Chac1, Ciita, Cldn2, Clec7a, Clpp, Col7a1, Cul3, Cybrd1, Cyp1a1, Cyp3a11, Dppa5a, Drc1, E2f2, Enc1, Ercc8, Erp29, Exo1, Fen1, Fgf21, Fosl1, Ftl1, Ftl2-ps, Gclc, Gclm, Gdf9, Gpx1, Gpx2, Grpel1, Gsr, Gsta3, Gsta4, Gstm2, Gstm5, Gsto2, Gstp1, Gstt2, Hacd3, Heatr1, Hmox1, Iglv1, Il1rl1, Il33, Ins2, Klk1, Klk1b4, Krt12, Lig1, Map3k5, Map3k7, Mapk7, Mboat1, Mcpt1, Mcpt2, Mcpt4, Mlh1, Mpg, Msh2, Msh6, Mt1, Mt2, Mtf1, Myc, Myh3, Nfe2l2, Nkx6-3, Nop56, Nthl1, Nupr1, Parp1, Pcna, Pmf1, Pold1, Ppib, Prdx1, Rad51, Rad54b, Raf1, Rbx1, Rcl1, Reg2, Rgp1, Riox2, Rrm2, Scd2, Sod2, Sqstm1, Stip1, Tcf23, Tdg, Tfdp1, Tff1, Trpv6, Ttc27, Txnrd1, Ube2k, Ugt2b38, Ugt2b5, Ung, Usp14, Vcp (PMID 22155349)
- Arc, Atf3, Dusp1, Egr1, Fos, Fosb, Galnt15, Hbegf, Hspa1a, Lrg1, Nr1d1, Nr4a1, Nr4a2, Phlda1, Zfp36 (PMID 27859739)
- Acsl3, Areg, Gch1, Rgn, Ripk3 (PMID 22561333)
- Cyp1b1 (PMID 22613061)

The compound results in decreased expression of mRNA:
- Acta2, Arfip2, Arhgap9, Atp1b1, Bcl7b, Bzw2, Canx, Ccna2, Ccnd2, Cct6a, Cdc20, Cdk4, Cenpf, Cetn2, Chgb, Ckm, Cnksr3, Cnn3, Creld2, Csk, Cycs, Cyp3a41a, Cyp3a41b, Dctpp1, Dhcr7, Dis3, Dnttip2, Dpt, E2f2, Ecm1, Ect2, Erh, Evl, Fasl, Fbxo5, Fcgr3, Fgf1, Fkbp4, Flna, Fyn, Fzd7, G3bp1, Gimap4, Gimap6, Golt1b, H2ax, H2bc14, H2bc8, H2-K1, H2-Q6, H2-Q7, H2-T11-ps, H3c1, H3c13, H3c3, H3c8, Heatr1, Herc6, Hnrnph1, Hs2st1, Hsp90aa1, Hsp90ab1, Hspa1a, Hspa1b, Hspb6, Hsph1, Hyou1, Iars2, Id4, Ifitm2, Ifitm3, Igf1r, Igf2bp2, Igfbp3, Igtp, Il1r1, Itgae, Kat2a, Kcnk1, Klf2, Klhl9, Krt7, Lrrc41, Ly6c1, Mcm7, Melk, Slc75a1, Mob1a, Mrps2, Mta1, Mybl2, Myl9, Mylk, Ciao3, Ndufv3, Nfil3, Nme1, Nr2f2, Nr3c1, Nudcd3, Nup37, Nup85, Pax8, Pigf, Pin1, Plk1, Polr3b, Prc1, Prkch, Psmd2, Ptprc, Pwp1, Rad51, Rnaseh2a, Rpn1, Rrm1, Rrp12, Scg2, Slc30a5, Smad1, Smarcd2, Snrnp40, Spcs3, Srsf3, Stat5b, Timeless, Tmem109, Top2a, Trgc3, Trim28, Trp53inp2, Tuba1b, Tubb3, Ube2c, Ugt2b35, Vcam1, Wdr3, Yars2, Ythdf1 (PMID 31558096)
- Abca2, Abcc1, Abcc2, Adap2, Adgrv1, Akt1, Alas2, Anxa2, Apobec2, Apol7a, Aqp8, B2m, Bach1, C3, Cat, Cav3, Cbr1, Ccl24, Ccl5, Cd244a, Cd74, Ceacam10, Cfap45, Ciita, Cldn18, Cpb1, Ctse, Cubn, Cyp1a1, Cyp2b10, Cyp3a11, Cyp4f18, Des, Dnase1, Eif2ak3, Enpp3, Ephx1, Fkbp5, Fmo1, Fmr1nb, Fos, Ftl1, Ftl2-ps, Gadd45a, Gbp6, Gclc, Gclm, Gsk3b, Gsta3, Gstm2, Gzma, H2-Aa, H2-Ab1, H2-DMb1, Hba-a1, Hba-a2, Hbb-b1, Herpud1, Hmox1, Hpgd, Insig2, Jph2, Keap1, Lig1, Maf, Mal, Map2k5, Map3k1, Map3k5, Mapk14, Mapk7, Mbl2, Mt2, Myc, Myl1, Ndrg4, Nfe2l2, Nt5e, Pmf1, Pnlip, Psapl1, Psca, Ptprf, Ptprr, Raf1, Scarb1, Sectm1b, Siae, Slc28a2, Slc2a4, Smpd2, Sntg2, Sqstm1, Tap1, Tap2, Tmprss15, Tnf, Txnrd1, Ube2e3, Unc93a (PMID 22155349)
- Cd1d1, Cpq, Igfbp4, Itpr1, Mcam, Ms4a6b, Pdia6, Samhd1, Sh3kbp1, SLC25A25B, Smpdl3a, Tfam, Tns2, Wfdc1 (PMID 22561333)
- Aldh3a1, Cdkn2a, Nqo1 (PMID 22613061)

The compound results in decreased expression of protein:
- Bcl2, Bcl2l1 (PMID 20298709)
- Il1b, Tnf (PMID 21712504)

The compound results in increased activity of protein:
- Casp3, Casp7, Casp9 (PMID 20298709)
- Pcna (PMID 21796412)

The compound results in increased cleavage of protein:
- Bid, Parp1 (PMID 20298709)

The compound results in increased degradation of protein:
- Casp8 (PMID 20298709)

The compound results in decreased activity of protein:
- Cat (PMID 21796412)

The compound results in increased transport of protein:
- Diablo (PMID 20298709)

The compound results in increased phosphorylation of protein:
- Trp53 (PMID 20298709)

Interactions in context:
- [Benzo(a)pyrene co-treated with the compound] results in decreased expression of ALDH3A1 mRNA (PMID 22613061)
- Benzo(a)pyrene promotes the reaction [the compound results in decreased expression of ALDH3A1 mRNA] (PMID 22613061)
- [Benzo(a)pyrene co-treated with the compound] results in increased expression of APAF1 mRNA (PMID 22613061)
- CAT protein inhibits the reaction [the compound results in decreased expression of BCL2 protein] (PMID 20298709)
- TRP53 mutant form inhibits the reaction [the compound results in decreased expression of BCL2 protein] (PMID 20298709)
- CAT protein inhibits the reaction [the compound results in decreased expression of BCL2L1 protein] (PMID 20298709)
- TRP53 mutant form inhibits the reaction [the compound results in decreased expression of BCL2L1 protein] (PMID 20298709)
- CAT protein inhibits the reaction [the compound results in increased cleavage of BID protein] (PMID 20298709)
- TRP53 mutant form inhibits the reaction [the compound results in increased cleavage of BID protein] (PMID 20298709)
- CAT protein inhibits the reaction [the compound results in increased activity of CASP3 protein] (PMID 20298709)
- TRP53 mutant form inhibits the reaction [the compound results in increased activity of CASP3 protein] (PMID 20298709)
- CAT protein inhibits the reaction [the compound results in increased activity of CASP7 protein] (PMID 20298709)
- TRP53 mutant form inhibits the reaction [the compound results in increased activity of CASP7 protein] (PMID 20298709)
- CAT protein inhibits the reaction [the compound results in increased degradation of CASP8 protein] (PMID 20298709)
- TRP53 mutant form inhibits the reaction [the compound results in increased degradation of CASP8 protein] (PMID 20298709)
- CAT protein inhibits the reaction [the compound results in increased activity of CASP9 protein] (PMID 20298709)
- TRP53 mutant form inhibits the reaction [the compound results in increased activity of CASP9 protein] (PMID 20298709)
- CAT protein inhibits the reaction [the compound results in increased cleavage of PARP1 protein] (PMID 20298709)
- CAT protein inhibits the reaction [the compound results in increased phosphorylation of TRP53 protein] (PMID 20298709)
- Benzo(a)pyrene affects the reaction [the compound results in decreased expression of CDKN2A mRNA] (PMID 22613061)
- the compound inhibits the reaction [Lipopolysaccharides results in increased activity of CHUK protein] (PMID 10820281)
- [Benzo(a)pyrene co-treated with the compound] results in decreased expression of CYP1A1 mRNA (PMID 22613061)
- Benzo(a)pyrene promotes the reaction [the compound results in decreased expression of CYP1A1 mRNA] (PMID 22613061)
- [Benzo(a)pyrene co-treated with the compound] results in decreased expression of CYP1A2 mRNA (PMID 22613061)
- Benzo(a)pyrene promotes the reaction [the compound results in increased expression of CYP1B1 mRNA] (PMID 22613061)
- [Benzo(a)pyrene co-treated with the compound] results in decreased expression of GSTA1 mRNA (PMID 22613061)
- [Benzo(a)pyrene co-treated with the compound] results in decreased expression of NQO1 mRNA (PMID 22613061)
- Benzo(a)pyrene promotes the reaction [the compound results in decreased expression of NQO1 mRNA] (PMID 22613061)
- TRP53 mutant form inhibits the reaction [the compound results in increased cleavage of PARP1 protein] (PMID 20298709)
- [Benzo(a)pyrene co-treated with the compound] results in increased expression of TNF mRNA (PMID 22613061)
- TRP53 protein affects the susceptibility to the compound (PMID 10802220, 11678597)

Compound: sodium bichromate (MeSH C016104)
